IL20RA (Homo sapiens): relations recorded in Comparative Toxicogenomics Database
Pathway Commons computed the links between genes from records about chemicals. Many just mean that two genes share a chemical or a treatment in the cited papers.

IL20RA is affected by 17beta-estradiol [PMID 17404688, 20660070, 31614463]; 17beta-hydroxy-5alpha-androstan-3-one [PMID 29581250]; 2,3,7,8-tetrachlorodibenzodioxine [PMID 23152189]; Arsenic [PMID 25304211, 32525701]; CGP 52608 [PMID 28238834]; Copper [PMID 20971185]; Lactic Acid [PMID 30851411]; Resveratrol [PMID 23557933]; aflatoxin B1 [PMID 30157460]; all-trans-retinoic acid [PMID 23724009]; benzo[a]pyrene [PMID 27901495]; bisphenol A [PMID 31601247]; fulvestrant [PMID 31601247]; nickel atom [PMID 24768652, 25583101]; progesterone [PMID 17404688, 20660070]; silicon dioxide [PMID 25351596].
IL20RA is in a complex with RORA.